MIR214 (microRNA 214)
Signalling relations curated in SPIKE. Organism: Homo sapiens.

Downstream: MIR214 inhibits (-) PTEN [Yang 2008, PMID 18199536]